MNXR131575: reaction in the MetaNetX namespace

Reaction: Unknown (MNXM1104963) + phosphate (MNXM9) = Mannose 1,6-bisphosphate (MNXM168294) + H2O (WATER)
Not balanced or not checked.
Compounds:
- Unknown (MNXM1104963; sabiorkM:7)
- phosphate (MNXM9; chebi:43474), HO4P, charge -2, SMILES [H]OP(=O)([O-])[O-]
- Mannose 1,6-bisphosphate (MNXM168294; sabiorkM:28115)
- H2O (WATER; mnx:WATER), H2O, charge 0, SMILES [H]O[H]
EC numbers: 3.1.3

The same reaction in each source database:
- SABIO-RK 12897: H2O + Mannose 1,6-bisphosphate = Unknown + Phosphate
